ALDH3B1 (Homo sapiens): relations recorded in HumanCyc
The pairs below are inferred automatically from reactions and complexes. Any citations are for those, not for the pair itself.

ALDH3B1 catalyses a step that follows the step catalysed by AANAT [PMID 6884990, 8661026, 10722724, 12810727, 13084583]; ABHD5; ACAA1; ACOT1 [PMID 16940157]; ACOT2 [PMID 16940157]; ACOT4 [PMID 16940157]; ACOT7; ACOT8; ACOT9; ADH1B [PMID 2296157, 3466164, 6487654, 9823300, 10424772, 11762128 and 5 more]; AGPAT1 [PMID 838734, 6884990, 12810727]; AGPAT2 [PMID 6884990, 12810727]; AGPAT3; AGPAT4 [PMID 6884990, 12810727]; AGPAT5 [PMID 6884990, 12810727]; ALAS1 [PMID 2095458]; ALAS2 [PMID 2095458]; ALKBH1; ALKBH3; ALKBH4; ALKBH5; ALKBH7; AWAT1; AWAT2; BAAT [PMID 6884990, 9153233, 10092594, 10578051, 10817395, 10884298 and 10 more].
ALDH3B1 catalyses a step that follows the step catalysed by CAT [PMID 10666617, 12872997]; CERS1 [PMID 9872981]; CERS2 [PMID 18165233, 20110363]; CERS3 [PMID 22038835]; CERS4 [PMID 12912983]; CERS5 [PMID 16100120]; CERS6 [PMID 15823095, 25295788]; CHAT [PMID 6884990, 10861222, 12810727]; CLYBL [PMID 24334609]; COASY [PMID 6884990, 11579996, 11923312, 11946484, 12810727]; CPT1A [PMID 44, 1988962, 3955080, 6884990, 7551818, 7977144 and 33 more]; CPT1B [PMID 44, 1988962, 3955080, 6884990, 7551818, 7977144 and 33 more]; CPT1C [PMID 44, 1988962, 3955080, 6884990, 7551818, 7977144 and 32 more]; CPT2 [PMID 44, 1528846, 1988962, 3955080, 6884990, 7551818 and 33 more]; CRAT [PMID 12526798]; CROT [PMID 10486279]; CYP2E1 [PMID 8627510, 10620320, 12616643, 17084996, 17084997]; CYP2G1P; DGAT1 [PMID 6884990, 11481335, 12810727]; DGAT2 [PMID 6884990, 11481335, 12810727]; DLAT [PMID 2198287]; ELOVL1 [PMID 23689133]; ELOVL2 [PMID 12371743]; ELOVL4 [PMID 6884990, 11138005, 12810727, 15189125, 18329855]; ELOVL5 [PMID 10970790].
ALDH3B1 catalyses a step that follows the step catalysed by ELOVL6 [PMID 11567032]; ELOVL7 [PMID 21959040]; FAR1 [PMID 15220348]; FAR2; FASN [PMID 2669958, 6884990, 7567999, 9759482, 11579996, 11756679 and 5 more]; GCAT; GLYAT; GLYATL1; GLYATL2; GNPAT [PMID 6884990, 9459311, 9536089, 12810727]; GNPNAT1 [PMID 6884990, 12810727]; GPAM; GPAT2; GPAT3; GPAT4 [PMID 6884990, 12810727]; HGSNAT; HIBCH [PMID 6884990, 8824301, 12810727, 13457352]; HMGCR [PMID 6833883, 6884990, 10698924, 12810727, 17015489, 18216769]; HMGCS1 [PMID 1358203, 6884990, 7913309, 12810727]; HMGCS2 [PMID 1358203, 6884990, 7893153, 12810727]; KAT2A [PMID 29211711]; LCLAT1; LPCAT1; LPCAT2; LPCAT3.
ALDH3B1 catalyses a step that follows the step catalysed by LPCAT4; LRAT; MBOAT1; MBOAT2; MBOAT7; MOGAT1 [PMID 6884990, 12810727]; MOGAT2 [PMID 6884990, 12810727]; MOGAT3; NAA20 [PMID 18570629]; NAA25 [PMID 18570629]; NAGS [PMID 7126172]; NAT1; NAT2; NAT8; NMT1; NMT2; SOAT1 [PMID 6884990, 8407899, 9020103, 9857049, 12810727, 15850387]; SOAT2 [PMID 6884990, 9756920, 12810727]; SPTLC1 [PMID 6884990, 9363775, 12810727]; SPTLC2 [PMID 6884990, 9363775, 12810727]; SPTLC3 [PMID 9363775]; SPTSSA [PMID 9363775].
ALDH3B1 catalyses a step that precedes the step catalysed by AANAT [PMID 10722724, 13084583]; ACAA1; ACACA [PMID 20952656]; ACACB [PMID 20952656]; ACAT1 [PMID 17371050]; ACAT2 [PMID 6884990, 12810727, 15733928]; ACOT12 [PMID 238571, 2901103, 6884990, 10843999, 12810727, 14086739]; CHAT [PMID 6884990, 10861222, 12810727]; CLYBL [PMID 24334609]; CRAT [PMID 12526798]; DLAT [PMID 2198287]; GCAT; GNPNAT1; HGSNAT; HMGCS1 [PMID 7913309]; HMGCS2 [PMID 7893153]; LPCAT1; LPCAT2; LRAT; NAA20 [PMID 18570629]; NAA25 [PMID 18570629]; NAGS [PMID 7126172]; NAT1; NAT2; NAT8.
ALDH3B1 catalyses a step that precedes the step catalysed by SLC33A1.
ALDH3B1 controls consumption of indol-3-ylacetaldehyde.
ALDH3B1 controls production of indole-3-acetate.